MNXR157027: Exchange of PhePheThr

Reaction: Phenylalanyl-Phenylalaninyl-Threonine (MNXM744840) [side 1] = Phenylalanyl-Phenylalaninyl-Threonine (MNXM744840) [side 2]
Mass and charge balanced. Transport between compartments.
Compounds:
- Phenylalanyl-Phenylalaninyl-Threonine (MNXM744840; biggM:phephethr), C22H27N3O5, charge 0, SMILES C[C@@H](O)[C@@H](NC(=O)[C@H](CC1=CC=CC=C1)NC(=O)[C@H](N)CC1=CC=CC=C1)C(=O)O

The same reaction in each source database:
- BiGG EX_phephethr_e (Exchange of PhePheThr): Phenylalanyl-Phenylalaninyl-Threonine [model boundary] = Phenylalanyl-Phenylalaninyl-Threonine [extracellular]
